Relations of Homo sapiens IGKV1OR2-118 in Comparative Toxicogenomics Database, through Pathway Commons

IGKV1OR2-118 is affected by all-trans-retinoic acid [PMID 15498508]; tamibarotene [PMID 15498508].